(+)-Columbianetin (cpd20955) in ModelSEED biochemistry

formula C14H14O4, charge 0, mass 246.0; SMILES CC(C)(O)[C@@H]1Cc2c(ccc3ccc(=O)oc23)O1; InChIKey YRAQEMCYCSSHJG-NSHDSACASA-N

Synonyms: (8S)-8,9-dihydro-8-(1-hydroxy-1-methylethyl)-2H-furo[2,3-h]1-benzopyran-2-one; (8S)-8-(2-hydroxypropan-2-yl)-8,9-dihydro-2H-furo[2,3-h]chromen-2-one; (S)-Columbianetin; (S)-columbianetin

KEGG C19707; ChEBI 437678

Consumed in:
- NADPH + O2 + H+ + (+)-Columbianetin => 2 H2O + NADP + Acetone + Angelicin (rxn15897, EC 1.14.13.115)
- O2 + (+)-Columbianetin + reduced [NADPH--hemoprotein reductase] <=> 2 H2O + H+ + Acetone + Angelicin + oxidized [NADPH--hemoprotein reductase] (rxn49795)